Arachidonic acid-induced activation of RhoA/ROCK in MDA-MB-435 cells
Arachidonic Acid Stimulates Cell Adhesion through a Novel p38 MAPK-RhoA Signaling Pathway That Involves Heat Shock Protein 27. Melissa C. Garcia, et al. J Biol Chem. 2009 Jul 31;284(31):20936-20945. PMC2742859, F9

Model for arachidonic acid-induced activation of RhoA/ROCK in MDA-MB-435 cells. 15-(S)-(HETE),15-(S)- hydroxyeicosatetraenoic acid.
